CDP-diacylglycerol biosynthesis in Mycobacterium marinum (strain ATCC BAA-535 / M)

Class: Phospholipid metabolism

Sub-pathway: CDP-diacylglycerol from sn-glycerol 3-phosphate
Step 1 of 3: Glycerol-3-phosphate acyltransferase, gene plsB (MMAR_3833), UniProt B2HNJ0, EC 2.3.1.15
  sn-glycerol 3-phosphate + an acyl-CoA = a 1-acyl-sn-glycero-3-phosphate + CoA [RHEA:15325]
  Location: Cell membrane; Peripheral membrane protein; Cytoplasmic side
  Evidence for the pathway: by sequence model
